Organism: Chlorobium phaeobacteroides (strain DSM 266 / SMG 266 / 2430)

Sub-pathway: L-tryptophan from chorismate
Step 2 of 5: Anthranilate phosphoribosyltransferase, gene trpD (Cpha266_0584), UniProt A1BE13, EC 2.4.2.18
  N-(5-phospho-beta-D-ribosyl)anthranilate + diphosphate = 5-phospho-alpha-D-ribose 1-diphosphate + anthranilate [RHEA:11768]
  Cofactors: Mg(2+)
  Function: Catalyzes the transfer of the phosphoribosyl group of 5-phosphorylribose-1-pyrophosphate (PRPP) to anthranilate to yield N-(5'-phosphoribosyl)-anthranilate (PRA).
  Evidence for the pathway: by sequence model
Step 3 of 5: N-(5'-phosphoribosyl)anthranilate isomerase, gene trpF (Cpha266_0920), UniProt A1BEZ1, EC 5.3.1.24
  N-(5-phospho-beta-D-ribosyl)anthranilate = 1-(2-carboxyphenylamino)-1-deoxy-D-ribulose 5-phosphate [RHEA:21540]
  Evidence for the pathway: by sequence model
Step 4 of 5: Indole-3-glycerol phosphate synthase, gene trpC (Cpha266_0531), UniProt A1BDW1, EC 4.1.1.48
  1-(2-carboxyphenylamino)-1-deoxy-D-ribulose 5-phosphate + H(+) = (1S,2R)-1-C-(indol-3-yl)glycerol 3-phosphate + CO2 + H2O [RHEA:23476]
  Evidence for the pathway: by sequence model
Step 5 of 5: Tryptophan synthase alpha chain, gene trpA (Cpha266_1933), UniProt A1BHS2, EC 4.2.1.20
  (1S,2R)-1-C-(indol-3-yl)glycerol 3-phosphate + L-serine = D-glyceraldehyde 3-phosphate + L-tryptophan + H2O [RHEA:10532]
  Function: The alpha subunit is responsible for the aldol cleavage of indoleglycerol phosphate to indole and glyceraldehyde 3-phosphate.
  Evidence for the pathway: by sequence model

Pathway: L-tryptophan biosynthesis (amino-acid biosynthesis) in Chlorobium phaeobacteroides (strain DSM 266 / SMG 266 / 2430).
